A pathway in Saccharomyces cerevisiae.

Interactions (the order is not curated; it follows the arrows of the diagram):
1. [L-tryptophan degradation to 2-amino-3-carboxymuconate semialdehyde] is converted to 2-amino-3-carboxymuconate-6-semialdehyde
2. 2-amino-3-carboxymuconate-6-semialdehyde is converted to quinolinate + H₂O
3. quinolinate is converted to β-nicotinate D-ribonucleotide (catalysed by BNA6)
4. β-nicotinate D-ribonucleotide + (ATP, H⁺) is converted to nicotinate adenine dinucleotide + diphosphate (catalysed by (NMA2, NMA1))
5. nicotinate adenine dinucleotide + (L-glutamine, ATP, H₂O) is converted to NAD+ + (diphosphate, L-glutamate, AMP, H⁺) (catalysed by QNS1)

Also drawn, without a connecting line: H⁺

Genes and proteins (4): NMA2, NMA1, QNS1, BNA6

Metabolites: H⁺ (ChEBI 15378), ATP (CAS 1927-31-7), nicotinate adenine dinucleotide (ChEBI 58437), diphosphate (CAS 2466-09-3), 2-amino-3-carboxymuconate-6-semialdehyde (ChEBI 994), L-glutamate (CAS 56-86-0), quinolinate (HMDB00232), H₂O (ChEBI 15377), AMP (ChEBI 456215), L-glutamine (CAS 56-85-9), NAD+ (ChEBI 57540), β-nicotinate D-ribonucleotide (ChEBI 57502)

Pathway name: NAD biosynthesis from 2-amino-3-carboxymuconate semialdehyde
Organism: Saccharomyces cerevisiae. WikiPathways WP84.
Classified as: classic metabolic pathway; nicotinamide adenine dinucleotide biosynthetic pathway

This is the later portion of the pathway used in eukaryotes for de novo biosynthesis of NAD, which starts with the amino acid L-tryptophan.

Description from yeastgenome.org.

Linked pathways: L-tryptophan degradation to 2-amino-3-carboxymuconate semialdehyde
Diagram labels: spontaneous
References:
- NAD biosynthesis from 2-amino-3-carboxymuconate semialdehyde YeastPathways. URL https://pathway.yeastgenome.org/YEAST/NEW-IMAGE?type=PATHWAY&object=PWY-5653